arctigenin
Homo sapiens, Comparative Toxicogenomics Database, MeSH C071942

Arctigenin results in decreased phosphorylation of protein:
- AKT1S1, BAD, GSK3B, MTOR, STAT3 (PMID 25380086)
- PPARA (PMID 23691032)

Arctigenin results in decreased expression of mRNA:
- BIRC5, CCND1, CTNNB1 (PMID 20510325)
- KLK3, MIR148A, MIR21 (PMID 25380086)

Arctigenin results in decreased secretion of protein:
- ICAM1, IL1B, ITGAL, ITGB2, SELE, TNF (PMID 29740324)

Arctigenin results in decreased expression of protein:
- AR, KLK3 (PMID 25380086)
- CCND1 (PMID 20510325)

Arctigenin results in increased expression of mRNA:
- BAD, CASP9 (PMID 25922263)

Arctigenin results in increased phosphorylation of protein:
- PRKAA1, PRKAA2 (PMID 23691032)

Arctigenin results in increased expression of protein:
- NKX3-1 (PMID 25380086)

Interactions in context:
- arctigenin binds to and results in increased activity of ADIPOR1 protein (PMID 23691032)
- arctigenin promotes the reaction [Quercetin results in decreased phosphorylation of AKT1 protein] (PMID 25380086)
- arctigenin results in decreased expression of and results in decreased phosphorylation of AKT1 protein (PMID 25380086)
- [Quercetin co-treated with arctigenin] results in decreased expression of AKT1 protein (PMID 25380086)
- Quercetin promotes the reaction [arctigenin results in decreased phosphorylation of AKT1 protein] (PMID 25380086)
- Quercetin promotes the reaction [arctigenin results in decreased phosphorylation of AKT1S1 protein] (PMID 25380086)
- [Quercetin co-treated with arctigenin] results in decreased expression of AR protein (PMID 25380086)
- Quercetin promotes the reaction [arctigenin results in decreased phosphorylation of BAD protein] (PMID 25380086)
- arctigenin results in increased phosphorylation of and results in decreased expression of CTNNB1 protein (PMID 20510325)
- benzyloxycarbonylleucyl-leucyl-leucine aldehyde inhibits the reaction [arctigenin results in decreased expression of CTNNB1 protein] (PMID 20510325)
- Quercetin promotes the reaction [arctigenin results in decreased phosphorylation of GSK3B protein] (PMID 25380086)
- arctigenin inhibits the reaction [IFNG results in increased expression of STAT1 protein] (PMID 25100250)
- arctigenin inhibits the reaction [IL6 results in increased expression of STAT3 protein] (PMID 25100250)
- Quercetin inhibits the reaction [arctigenin results in decreased expression of KLK3 mRNA] (PMID 25380086)
- Quercetin inhibits the reaction [arctigenin results in decreased expression of KLK3 protein] (PMID 25380086)
- arctigenin inhibits the reaction [Lipopolysaccharides results in increased phosphorylation of MAPK1 protein] (PMID 29740324)
- arctigenin promotes the reaction [Quercetin results in decreased expression of MIR148A mRNA] (PMID 25380086)
- Quercetin promotes the reaction [arctigenin results in decreased expression of MIR148A mRNA] (PMID 25380086)
- arctigenin inhibits the reaction [Quercetin results in increased expression of MIR21 mRNA] (PMID 25380086)
- Quercetin promotes the reaction [arctigenin results in decreased phosphorylation of MTOR protein] (PMID 25380086)
- [Quercetin co-treated with arctigenin] results in increased expression of NKX3-1 protein (PMID 25380086)
- Quercetin promotes the reaction [arctigenin results in decreased phosphorylation of STAT3 protein] (PMID 25380086)

Effects on cell and tissue processes:
- arctigenin results in decreased cell population proliferation, in Prostate, Cell Line, Tumor (PMID 25380086)
- AR protein affects the reaction [Quercetin inhibits the reaction [arctigenin results in decreased cell population proliferation]], in Prostate, Cell Line, Tumor (PMID 25380086)
- Quercetin inhibits the reaction [arctigenin results in decreased cell population proliferation], in Prostate, Cell Line, Tumor (PMID 25380086)
- [sodium arsenite affects lignan metabolic process] which results in decreased abundance of arctigenin, in Hep G2 Cells (PMID 38734222)
- arctigenin results in increased negative regulation of cell cycle phase transition, in Precursor Cells, T-Lymphoid, Cell Line, Tumor (PMID 25922263)
- arctigenin results in increased negative regulation of cell population proliferation, in Colon, Cell Line, Tumor (PMID 20510325)
- arctigenin results in increased negative regulation of inflammatory response to antigenic stimulus, in Neutrophils (PMID 29740324)
- arctigenin results in increased negative regulation of leukocyte cell-cell adhesion, in Neutrophils (PMID 29740324)
- arctigenin results in increased negative regulation of Wnt signaling pathway, in Colon, Cell Line, Tumor (PMID 20510325)
- arctigenin results in increased positive regulation of apoptotic process, in Colon, Cell Line, Tumor (PMID 20510325)
- arctigenin results in increased positive regulation of apoptotic process, in Precursor Cells, T-Lymphoid, Cell Line, Tumor (PMID 25922263)
- arctigenin results in decreased positive regulation of cell population proliferation, in Precursor Cells, T-Lymphoid, Cell Line, Tumor (PMID 25922263)
- arctigenin results in increased reactive oxygen species biosynthetic process, in Precursor Cells, T-Lymphoid, Cell Line, Tumor (PMID 25922263)
- arctigenin promotes the reaction [Quercetin results in decreased wound healing, spreading of cells], in Prostate, Cell Line, Tumor (PMID 25380086)
- arctigenin results in decreased wound healing, spreading of cells, in Prostate, Cell Line, Tumor (PMID 25380086)
- Quercetin promotes the reaction [arctigenin results in decreased wound healing, spreading of cells], in Prostate, Cell Line, Tumor (PMID 25380086)
